Data on one enzyme class from the literature (BRENDA) (part 4 of 5)
Reaction: acts on substrates that are at least partially unfolded. The cleavage site P1 residue is normally between a pair of hydrophobic residues, such as Val-/-Val
Substrates and products in Synechocystis sp.: beta-casein + H2O -> ? (little uncleaved beta-casein remains in assays with recombinant HtrA, and a prominent degradation fragment appears. Recombinant HhoA completely degrades the excess of beta-casein, whereas recombinant HhoB shows only little activity and generates a prominent degradation fragment with a slightly lower molecular mass than intact beta-casein. The C-terminal cleavage sites Val162, Gln141 and Val130 are identified for recombinant HtrA. A common cleavage site at Leu165 is found for HhoA and HhoB, however, HhoA additionally cleaves beta-casein at Ala101 generating two proteolytic fragments, the N-terminal 1-101 as well as the C-terminal 102-199 amino acid fragments) [Huesgen 2011]; BODIPY TR-X casein + H2O -> ? [Huesgen 2011]; no activity with correctly folded globular bovine serum albumin or lysozyme [Huesgen 2011]
Metals and ions in Synechocystis sp.: Ca2+ (the activity of recombinant HtrA and HhoA increases almost 4-6fold in the presence of 5 mM CaCl2 and remains constant at higher concentrations. The activity of recombinant HhoB increases more gradually up to 14fold, reaching the maximal level at 10 mM CaCl2. Almost no proteolytic activity is detected for recombinant HhoB in the absence of Ca2+) [Huesgen 2011]; Mg2+ (the activity of recombinant HtrA and HhoA increases almost 4-6fold in the presence of 5 mM MgCl2 and remains constant at higher concentrations. The activity of recombinant HhoB increases more gradually up to 14fold, reaching the maximal level at 10 mM MgCl2) [Huesgen 2011]
Function in Synechocystis sp.: physiological function (HtrA, HhoA and HhoB are important for survival of Synechocystis sp. strain PCC 6803 under high light and temperature stresses. The three proteases may act as protein-quality-control factors degrading denatured and damaged proteins) [Huesgen 2011]
Variants in Synechocystis sp.: deletion of the PDZ domain severely impairs proteolytic activity [Huesgen 2011]; S237A (inactive mutant of HhoA) [Huesgen 2011]; S258A (inactive mutant of HhoB) [Huesgen 2011]; S296A (inactive mutant of HtrA) [Huesgen 2011]
Subunits in Synechocystis sp.: homotrimer [Huesgen 2011]
pH optimum in Synechocystis sp.: 5.5-6 (HtrA in the absence of Ca2+) [Huesgen 2011]; 5.5-6.5 (HhoB activity shows an optimum at pH 5.5-6.5 in the presence of 10 mM Ca2+) [Huesgen 2011]; 6.5 (HhoA in the absence of Ca2+) [Huesgen 2011]; 7 (HtrA in the presence of 10 mM Ca2+) [Huesgen 2011]; 8 (HhoA activity shows an optimum at pH 8.0 or higher in the presence of 10 mM Ca2+) [Huesgen 2011]
Temperature optimum in Synechocystis sp.: 35 °C (HhoB) [Huesgen 2011]; 45 °C (HhoA) [Huesgen 2011]; 50 °C (HtrA) [Huesgen 2011]
Thermal stability in Synechocystis sp.: 10-25 °C (low proteolytic activity is recorded for the Deg/HtrA proteases HtrA, HhoA, and HhoB at a temperature ranging from 10 to 25°C) [Huesgen 2011]
Cloning in Synechocystis sp.: expressed in Escherichia coli BL21 Star (DE3) cells [Huesgen 2011]
Purification in Synechocystis sp.: Ni-NTA column chromatography and His GraviTrap affinity column chromatography [Huesgen 2011]
Natural substrates and products in Arabidopsis thaliana: involved in the degradation of damaged proteins [Clausen 2002]; Protein + H2O -> ? [Clausen 2002]; reaction centre protein D1 + H2O -> ? (substrate of isoform DEG1) [Clausen 2011]; reaction centre protein D2 + H2O -> ? (substrate of isoforms DEG1, DEG5, DEG7 and DEG8) [Clausen 2011]
Substrates and products in Arabidopsis thaliana: D1 protein + H2O -> ? (degrades photodamaged D1 protein of photosystem II) [Clausen 2002]
Function in Arabidopsis thaliana: physiological function (HtrA acts as chaperone and protease. DEG1 interacts with the reaction centre protein D2 and assists in the assembly of photosystem II) [Clausen 2011]
Localisation in Arabidopsis thaliana: chloroplast [Clausen 2002, Clausen 2011, Sun 2013]; chloroplast stroma (isoform DEG2 only) [Clausen 2011]
Variants in Arabidopsis thaliana: S266A (mutation introduced to avoid self-degradation during crystallization) [Sun 2013]; S292A (mutation introduced to avoid self-degradation during crystallization) [Sun 2013]
Subunits in Arabidopsis thaliana: trimer [Clausen 2011]
Crystal structure in Arabidopsis thaliana: mutant S266A, to 2.6 A resolution. The protein trimer contains two calcium ions in a central channel, suggesting a link between photodamage control and calcium ions in chloroplasts. Protein contains no PDZ domain and the trimeric structure reveals a catalytic triad conformation where His147 in the alternative conformation is rotated anticlockwise by 120°, preventing formation of the His147-Asp188 hydrogen bond [Sun 2013]; mutant S292A, to 2.0 A resolution. Isoform Deg8 forms a hexamer in the crystals. The catalytic triad of Deg8 consists of His171, Asp214 and Ser292. In the Deg8 (S292A) structure the triad fails to form catalytically competent hydrogen bonds owing to the anticlockwise rotation of the chi1 angle of His171 by 120°. His171 can form a hydrogen bond to Gln272 of loop L3 [Sun 2013]
Natural substrates and products in Chlamydia trachomatis: insulin beta-chain + H2O -> ? [Huston 2007]
Substrates and products in Chlamydia trachomatis: alpha-lactalbumin + H2O -> ? (only when incubated in the presence of 20 mM dithiothreitol, which reduces the structural disulfide bonds and unfold the protein, and above 34°C, is CtHtrA able to proteolyse alpha-lactalbumin) [Huston 2007]; beta-casein + H2O -> beta-casein peptide fragments (the cleavage activity at 37°C is ATP independent, not significantly influenced by buffer composition, active over a broad range of pH, and with a broad optimum at pH 6.5, and 20 mM salts, e.g. magnesium sulfate, magnesium chloride, or sodium chloride, improving activity, determination of cleavage sites) [Huston 2007]; HtrA sequence specificity, overview, no activity with albumin and myoglobin at 37°C, HtrA acts as both a chaperone and protease, HtrA mutant S247A is able to chaperone insulin B-chain, irrespective of temperature, but at 30°C only HtrA and not mutant S247A displays significant chaperone activity for alpha-lactalbumin, overview [Huston 2007]
Cofactors in Chlamydia trachomatis: ATP is not required [Huston 2007]
Metals and ions in Chlamydia trachomatis: MgCl2 (activates at 20 mM) [Huston 2007]; MgSO4 (activates at 20 mM) [Huston 2007]; NaCl (activates at 20 mM) [Huston 2007]
Activators (+) in Chlamydia trachomatis: DTT (only when incubated in the presence of 20 mM dithiothreitol, which reduces the structural disulfide bonds and unfold the protein, and above 34°C, is CtHtrA able to proteolyse alpha-lactalbumin) [Huston 2007]
Inhibitors (-) in Chlamydia trachomatis: EDTA [Huston 2007]; no inhibition by aprotinin and trypsin inhibitor [Huston 2007]; PMSF [Huston 2007]; N-(tert-butoxycarbonyl)-L-valyl-N-[(1R)-1-(diphenoxyphosphoryl)-2-methylpropyl]prolinamide (i.e. JO146. Inhibition during the replicative phase results in significant loss of viable infectious progeny) [Patel 2014]
Function in Chlamydia trachomatis: physiological function (Chlamydia trachomatis isolates with distinct replicative phase growth kinetics show significant loss of viable infectious progeny after HtrA is inhibited during the replicative phase) [Patel 2014]
Variants in Chlamydia trachomatis: S247A (proteolytically inactive mutant) [Huston 2007]
Subunits in Chlamydia trachomatis: hexamer (6 * 50000, SDS-PAGE) [Huston 2007]; secondary structures for activated protease at different temperatures [Huston 2007]
Molecular weight in Chlamydia trachomatis: 50000 Da (6 * 50000, SDS-PAGE) [Huston 2007]; 307000 Da (recombinant enzyme, gel filtration) [Huston 2007]
pH optimum in Chlamydia trachomatis: 6.5 (broad optimum) [Huston 2007]
pH range in Chlamydia trachomatis: 6-10 [Huston 2007]
Temperature optimum in Chlamydia trachomatis: 37 °C (assay at, chaperone and protease activities) [Huston 2007]
Temperature range in Chlamydia trachomatis: 34-55 °C (low activity below 34°C, rapid loss of activity at 55°C) [Huston 2007]
Cloning in Chlamydia trachomatis: gene htrA, expression of wild-type and mutant enzymes in Escherichia coli strain BL21(DE3) using a vector containing pelB secretion signal sequence [Huston 2007]
Substrates and products in Bacillus subtilis: Bovine serum albumin + H2O -> ? (85% of the activity with casein) [Farhadian 2015]; casein + H2O -> ? [Farhadian 2015]; Gelatin + H2O -> ? (20% of the activity with casein) [Farhadian 2015]; N-acetyl-L-tyrosine ethyl ester + H2O -> N-acetyl-L-tyrosine + ethanol (51% of the activity with casein) [Farhadian 2015]
Metals and ions in Bacillus subtilis: Ca2+ (10 mM, up to 129% stimulation of the protease activity) [Farhadian 2015]; Fe2+ (10 mM, up to 112% stimulation of the protease activity) [Farhadian 2015]; K+ (10 mM, up to 134% stimulation of the protease activity) [Farhadian 2015]; Mg2+ (10 mM, up to 128% stimulation of the protease activity) [Farhadian 2015]
Inhibitors (-) in Bacillus subtilis: Hg2+ (1 mM, complete inhibition) [Farhadian 2015]; PMSF (5 mM, 60% residual activity, 10 mM, no residual activity) [Farhadian 2015]; Sodium dodecyl sulfate (1 mM, 61% resiudal activity) [Farhadian 2015]; Triton X-100 (5 mM, 71% residual activity) [Farhadian 2015]
Specific activity in Bacillus subtilis: 79.3 µmol/min/mg (pH 8.0, 37°C) [Farhadian 2015]
Subunits in Bacillus subtilis: x * 37000, SDS-PAGE [Farhadian 2015]
Molecular weight in Bacillus subtilis: 37000 Da (x * 37000, SDS-PAGE) [Farhadian 2015]
pH optimum in Bacillus subtilis: 8 [Farhadian 2015]
pH range in Bacillus subtilis: 5-10 [Farhadian 2015]
Temperature optimum in Bacillus subtilis: 45 °C [Farhadian 2015]
Temperature range in Bacillus subtilis: 20-85 °C (at least 50% of maximum activity) [Farhadian 2015]
pI in Bacillus subtilis: 6.6 (isoeletric focusing) [Farhadian 2015]
Thermal stability in Bacillus subtilis: 50 °C (1 h, 70% residual activity) [Farhadian 2015]; 70 °C (1 h, 30% residual activity) [Farhadian 2015]
Crystal structure in Bacillus subtilis: modeling of 3D structure [Farhadian 2015]
Substrates and products in Campylobacter jejuni: beta-casein + H2O -> ? [Baek 2011]; casein + H2O -> ? [Hoy 2012]; E-cadherin + H2O -> ? (enzyme cleaves E-cadherin on host cells) [Hoy 2012]
Activators (+) in Campylobacter jejuni: puromycin (increases level of misfolded proteins, HtrA is required for growth under conditions in which misfolded proteins accumulate) [Brøndsted 2005]
Inhibitors (-) in Campylobacter jejuni: wild type and HtrA mutant are not sensitive to H2O2, cumene hydroperoxide and paraquat, moreover the wild type is not sensitive to oxygen while the mutant has a reduced oxygen tolerance [Brøndsted 2005]
Function in Campylobacter jejuni: physiological function (HtrA displays both temperature-dependent chaperone and protease activities. The HtrA chaperone activity is sufficient for growth at high temperature or under oxidative stress (in the presence of H2O2, cumene hydroperoxide or paraquat) whereas the HtrA protease activity is essential only under conditions close to the growth limit for Campylobacter jejuni. However, the protease activity is required to prevent induction of the cytoplasmic heat shock response even under optimal growth conditions. HtrA may protect oxidatively damaged proteins) [Baek 2011]; physiological function (HtrA deletion leads to severe defects in E-cadherin cleavage, loss of cell adherence, paracellular transmigration, and basolateral invasion. A conserved pocket in the active center exhibits pronounced proteolytic activity) [Hoy 2012]
Expression in Campylobacter jejuni: up-regulated (protease activity stimulates HtrA production and oligomer formation) [Baek 2011]
Localisation in Campylobacter jejuni: periplasm [Brøndsted 2005, Baek 2011]; membrane (membrane-associated) [Hoy 2012]
Variants in Campylobacter jejuni: mutant strain NCTC11168deltahtrA cat, main part of the HtrA gene replaced [Brøndsted 2005]; S197A (protease-negative mutant protein with decreased chaperone activity compared to the wild type) [Baek 2011]; S225A (inactive mutant) [Hoy 2012]
Temperature optimum in Campylobacter jejuni: 50 °C [Baek 2011]
Temperature range in Campylobacter jejuni: 37-44 °C (the HtrA mutant forms colonies with the same frequency as the wild type at 37°C and 42°C, the ability of the mutant to form colonies at 44°C was greatly reduced as compared to the wild type) [Brøndsted 2005]
Cloning in Campylobacter jejuni: expression in Escherichia coli DH5alpha, BL20 and BL78 [Brøndsted 2005]; expressed in Escherichia coli BL21(DE3) cells (wild type enzyme) and ion Escherichia coli BL20 cells (mutant enzyme S197A) [Baek 2011]
Purification in Campylobacter jejuni: Ni-NTA column chromatography [Baek 2011]
Application in Campylobacter jejuni: medicine (HtrA is important both for adherence to and invasion of human INT407 epithelial cells) [Brøndsted 2005]
Reaction and mechanism in Streptococcus pyogenes: acts on substrates that are at least partially unfolded. The cleavage site P1 residue is normally between a pair of hydrophobic residues, such as Val-/-Val (the trypsin-like serine protease catalytic triad formed by His129, Asp158, and Ser240) [Cole 2007]
Natural substrates and products in Streptococcus pyogenes: HtrA is essential for the maturation of cysteine protease streptococcal pyrogenic exotoxin B, SpeB, but is unable to directly process SpeB zymogen, proSpeB to the active form in vitro, thus playing an indirect role in the maturation, overview [Cole 2007]
Variants in Streptococcus pyogenes: mutant HTR10 with in-frame deletion in htrA, mutant HTR10 is unable to efficiently process the protease proprotein, shows a dramatic increase in hemolytic activity and is virulent in a murine model of subcutaneous infection, mutant HSC11 with a deletion control strain that is a sibling of mutant HTR10 but contains wild-type htrA [Lyon 2004]; construction of the deletion mutant HSC5DELTAhtrA [Cole 2007]
Subunits in Streptococcus pyogenes: HtrA contains a putative N-terminal membrane anchor domain, Ile13 to Ile26, a trypsin-like serine protease catalytic triad formed by His129, Asp158, and Ser240, and a single C-terminal PDZ domain, Gly296 to Arg385 [Cole 2007]
pH optimum in Streptococcus pyogenes: 7.4 (assay at) [Cole 2007]
Temperature optimum in Streptococcus pyogenes: 37 °C (assay at) [Cole 2007]
Temperature range in Streptococcus pyogenes: 30-40 °C [Lyon 2004]
Cloning in Streptococcus pyogenes: expression in Escherichia coli strain DH5 alpha [Lyon 2004]; gene htrA, DNA and amino acid sequence determination and analysis [Cole 2007]
Natural substrates and products in Xenopus laevis: HtrA1 promotes posterior development in mRNA-injected Xenopus laevis embryos, e.g. induces secondary tail-like structures, expansion of mesoderm, and formation of ectopic neurons in an FGF-dependent manner, HtrA1 activates FGF/ERK signaling and the transcription of FGF genes by cleaving proteoglycans and releasing cell surface-bound FGF ligands, overview [Hou 2007]
Substrates and products in Xenopus laevis: biglycan + H2O -> ? [Hou 2007]; glypican-4 + H2O -> ? [Hou 2007]; syndecan-4 + H2O -> ? [Hou 2007]
Activators (+) in Xenopus laevis: dermatan sulfate (triggers HtrA1-induced peteriorization, overview) [Hou 2007]; heparan sulfate (triggers HtrA1-induced peteriorization, overview) [Hou 2007]; HtrA1 is expressed in early embryo and activated by FGF signals [Hou 2007]
Localisation in Xenopus laevis: extracellular (secretion of embryo HtrA1) [Hou 2007]
Source tissue in Xenopus laevis: embryo (HtrA1 is expressed in early embryo and activated by FGF signals) [Hou 2007]
Variants in Xenopus laevis: HtrA knockdown promotes anterior development and impairs mesoderm and neuronal differentiation, phenotype, overview [Hou 2007]
Subunits in Xenopus laevis: x * 50000 [Hou 2007]
Molecular weight in Xenopus laevis: 50000 Da (x * 50000) [Hou 2007]
Cloning in Xenopus laevis: gene htrA1, DNA and amino acid sequence determination and analysis, expression in HEK-293T cells and secretion of the recombinant enzyme to the cell culture medium [Hou 2007]
Natural substrates and products in Rhodobacter capsulatus: DegP degrades unfolded or misfolded, secreted, and accumulated inactive proteins and is important for cell survival, especially in the absence of DsbA [Oender 2008]
Localisation in Rhodobacter capsulatus: periplasm [Oender 2008]
Variants in Rhodobacter capsulatus: E384K (naturally occuring single missense mutation in Rhodobacter capsulatus DsbA-null mutant revertant, the mutation leads to decreased protease activity, structural model) [Oender 2008]; G217S (naturally occuring single missense mutation in Rhodobacter capsulatus DsbA-null mutant revertant, the mutation leads to decreased protease activity, structural model) [Oender 2008]; G392C (naturally occuring single missense mutation in Rhodobacter capsulatus DsbA-null mutant revertant, the mutation leads to decreased protease activity, structural model) [Oender 2008]; I120F (naturally occuring single missense mutation in Rhodobacter capsulatus DsbA-null mutant revertant, the mutation leads to decreased protease activity, structural model) [Oender 2008]; L373S (naturally occuring single missense mutation in Rhodobacter capsulatus DsbA-null mutant revertant, the mutation leads to decreased protease activity, structural model) [Oender 2008]; L382P (naturally occuring single missense mutation in Rhodobacter capsulatus DsbA-null mutant revertant, the mutation leads to decreased protease activity, structural model) [Oender 2008]; the respiratory defect of Rhodobacter capsulatus DsbA-null mutants originates from the overproduction of the periplasmic protease DegP, which renders them temperature sensitive for growth, the mutants are viable and proficient in photosynthesis, phenotype, overview, overproduction of DegP abolishes the newly restored respiratory growth ability of the revertants in all growth media [Oender 2008]; V356M (naturally occuring single missense mutation in Rhodobacter capsulatus DsbA-null mutant revertant, the mutation leads to decreased protease activity, structural model) [Oender 2008]
Cloning in Rhodobacter capsulatus: degP, DNA and amino acid sequence deterination and analysis, expression anaylsis [Oender 2008]
Substrates and products in Edwardsiella tarda: azocasein + H2O -> ? [Jiao 2010]
Function in Edwardsiella tarda: physiological function (DegP enhances the ability of TX01 to disseminate in fish blood at the advanced stage of infection, heightenes the activity of type 2 autoinducer, and increases the expression of luxS and the genes encoding components of the virulence-associated type III secretion system) [Jiao 2010]
Localisation in Edwardsiella tarda: periplasm [Jiao 2010]
pH optimum in Edwardsiella tarda: 8 [Jiao 2010]
pH range in Edwardsiella tarda: 6-9 [Jiao 2010]
Temperature optimum in Edwardsiella tarda: 40 °C [Jiao 2010]
Temperature range in Edwardsiella tarda: 40-50 °C [Jiao 2010]
Thermal stability in Edwardsiella tarda: 50 °C (purified recombinant DegP retains 60% of the maximum activity after incubation at 50°C for 1 h) [Jiao 2010]
Cloning in Edwardsiella tarda: expressed in Escherichia coli BL21(DE3) cells [Jiao 2010]
Purification in Edwardsiella tarda: Ni-NTA agarose column chromatography [Jiao 2010]
Application in Edwardsiella tarda: medicine (purified recombinant DegP is a protective immunogen that can induce the production of specific serum antibodies and elicit strong protective immunity in fish vaccinated with recombinant DegP) [Jiao 2010]
Natural substrates and products in Thermotoga maritima: involved in the degradation of damaged proteins, chaperone and proteolytic activity [Kim 2002]; Protein + H2O -> ? [Kim 2002, Kim 2003]; involved in the degradation of damaged proteins [Kim 2003]
Substrates and products in Thermotoga maritima: alpha-lactalbumin + H2O -> ? [Kim 2003]
Subunits in Thermotoga maritima: hexamer (two trimers form a hexamer, crystallization experiments) [Kim 2003]
Molecular weight in Thermotoga maritima: 26000 Da (SDS-PAGE, protease domain) [Kim 2002]
Temperature optimum in Thermotoga maritima: 85 °C [Kim 2003]
Crystal structure in Thermotoga maritima: hanging drop vapor diffusion method [Kim 2002]; protease domain [Kim 2003]
Cloning in Thermotoga maritima: protease domain [Kim 2002]
Purification in Thermotoga maritima: 95% pure [Kim 2002]
Natural substrates and products in Salmonella enterica subsp. enterica serovar Typhimurium: mutants are deficient in their ability to survive in mice or macrophages [Pallen 1997]; Protein + H2O -> ? [Pallen 1997]; the enzyme is involved in survival of the bacteria under heat shock stress conditions in vitro and in vivo, overview [Mo 2006]
Activators (+) in Salmonella enterica subsp. enterica serovar Typhimurium: DegP and DegQ are constitutive, while DegS needs to be activated by an extracellular signal [Mo 2006]
Variants in Salmonella enterica subsp. enterica serovar Typhimurium: construction of deg deletion mutants by allelic replacement, the viability of degP and degS deletion mutants, as well as of the double mutant DELTAdegP-degS, is affected at elevated temperatures, while the degQ deletion mutant viability is not, also the triple mutant degP-degS-degQ is not severely affected, transfection of the mutants in the mouse-virulent strain SL1344 and injection into BALB/c mice, which leads attenuation of degP, degS, double, and triple mutants, while the degQ mutant is virulent as the wild-type strain, several maturally occuring mutations in the deg genes influence the virulence and pathology of Salmonella typhimurium strains, overview [Mo 2006]
Subunits in Salmonella enterica subsp. enterica serovar Typhimurium: hexamer (DegP, dimer of two trimers) [Mo 2006]; the Deg protein contain a catalytic domain with the serine protease catalytic triad, and C-terminal PDZ domains, two in DegP and DegQ, one in DegS [Mo 2006]
Cloning in Salmonella enterica subsp. enterica serovar Typhimurium: gene degP, and two paralogues degQ and degS [Mo 2006]
Application in Salmonella enterica subsp. enterica serovar Typhimurium: medicine (aroC aroD HtrA mutant shows promise as a typhoid vaccine in humans) [Pallen 1997]
Substrates and products in Plasmodium falciparum: succinyl-Leu-Leu-Val-Tyr-4-methylcoumarin 7-amide + H2O -> succinyl-Leu-Leu-Val-Tyr + 7-amino-4-methylcoumarin [Sharma 2014]
Inhibitors (-) in Plasmodium falciparum: diisopropyl fluorophosphate [Sharma 2014]; not inhibitory: dithiothreitol, phenylmethanesulfonyl fluoride, leupeptin, E-64 and pepstatin [Sharma 2014]
KM in Plasmodium falciparum: 0.0346 mM for succinyl-Leu-Leu-Val-Tyr-4-methylcoumarin 7-amide (pH 7.0, temperature not specified in the publication) [Sharma 2014]
Function in Plasmodium falciparum: physiological function (Plasmodium falciparum PfDegP complements the growth defect of the temperature sensitive DegP-deficient mutant in Escherichia coli and imparts resistance to non-permissive temperatures and oxidative stress. DegP exists as a complex with parasite-encoded heat shock protein 70, iron superoxide dismutase and enolase) [Sharma 2014]
Expression in Plasmodium falciparum: up-regulated (expression is significantly induced in parasite culture upon heat shock/oxidative stress) [Sharma 2014]
Source tissue in Plasmodium falciparum: maximum transcription is observed in trophozoite- and schizont-stage parasites, with no detectable transcription observed at the ring stage [Sharma 2014]
pH optimum in Plasmodium falciparum: 7 [Sharma 2014]
Cloning in Plasmodium falciparum: expression in Escherichia coli [Sharma 2014]
Natural substrates and products in Streptococcus mutans: involved in the degradation of damaged proteins [Diaz-Torres 2001]; Protein + H2O -> ? [Diaz-Torres 2001]
Function in Streptococcus mutans: physiological function (HtrA plays an important role during acid stress in Streptococcus mutans) [Kang 2010]; physiological function (HtrA is important for the biogenesis of extracellular proteins and thus for biofilm formation) [Clausen 2011]
Expression in Streptococcus mutans: up-regulated (during acid stress, htrA is overexpressed in Streptococcus mutans strains K7 and UA159) [Kang 2010]

Enzyme: EC 3.4.21.107: peptidase Do.
Protein in Synechocystis sp.: studied in [Huesgen 2011]
Names used in Synechocystis sp.: DegP/HtrA [Huesgen 2011]; HhoA (HtrA homologue A) [Huesgen 2011]; HhoB (HtrA homologue B) [Huesgen 2011]; high temperature requirement A protease [Huesgen 2011]; HtrA [Huesgen 2011]
Protein in Arabidopsis thaliana: studied in [Clausen 2002, Clausen 2011]; DEGP8 (Q9LU10), DEGP5 (Q9SEL7) [Sun 2013]
Names used in Arabidopsis thaliana: DegP [Clausen 2002]; Deg1 (isoform) [Clausen 2011]; DEG2 (isoform) [Clausen 2011]; DEG5 (isoform) [Clausen 2011]; DEG7 (isoform) [Clausen 2011]; DEG8 (isoform) [Clausen 2011]; high temperature requirement A protease [Clausen 2011]; HtrA [Clausen 2011]; DEG5 [Sun 2013]; DEG8 [Sun 2013]; protease Do-like 5 [Sun 2013]; protease Do-like 8 [Sun 2013]
Protein in Chlamydia trachomatis: studied in [Huston 2007, Patel 2014]
Names used in Chlamydia trachomatis: HtrA protease [Huston 2007]
Protein in Bacillus subtilis: studied in [Farhadian 2015]
Protein in Campylobacter jejuni: strain NCTC11168 [Brøndsted 2005]; studied in [Baek 2011, Hoy 2012]
Names used in Campylobacter jejuni: HtrA protease [Brøndsted 2005]; HtrA [Baek 2011]
Protein in Streptococcus pyogenes: group A streptococcus, strain HSC5 [Lyon 2004]; a group A Streptococcus species, HSC5, M5 serotyp, gene htrA [Cole 2007]
Names used in Streptococcus pyogenes: DegP [Lyon 2004, Cole 2007]; serine protease HtrA [Lyon 2004]; high-temperature requirement A [Cole 2007]; HtrA [Cole 2007]
Protein in Xenopus laevis: htra1 (A6YFB5) [Hou 2007]
Names used in Xenopus laevis: HtrA1 [Hou 2007]
Protein in Rhodobacter capsulatus: studied in [Oender 2008]
Names used in Rhodobacter capsulatus: DegP [Oender 2008]; HtrA [Oender 2008]; protease do [Oender 2008]
Protein in Edwardsiella tarda: degP (D6BU29) (strain TX01) [Jiao 2010]
Names used in Edwardsiella tarda: DegP [Jiao 2010]; high temperature requirement A [Jiao 2010]; HtrA [Jiao 2010]
Protein in Thermotoga maritima: studied in [Kim 2002, Kim 2003]
Names used in Thermotoga maritima: DegP [Kim 2002]; HtrA [Kim 2002, Kim 2003]
Protein in Salmonella enterica subsp. enterica serovar Typhimurium: studied in [Pallen 1997]; degP (P26982) (DegP; strain SL3261, gene degP or htrA) [Mo 2006]
Names used in Salmonella enterica subsp. enterica serovar Typhimurium: HtrA2 [Pallen 1997]; DegP [Mo 2006]; HtrA [Mo 2006]
Protein in Plasmodium falciparum: DegP (Q8IAR5) [Sharma 2014]
Names used in Plasmodium falciparum: DegP [Sharma 2014]; MAL8P1.126 [Sharma 2014]
Protein in Streptococcus mutans: studied in [Diaz-Torres 2001, Clausen 2011]; strains K7 (KCTC 13616) and UA159 (ATCC 71610) [Kang 2010]
Names used in Streptococcus mutans: HtrA protease [Diaz-Torres 2001]; high-temperature requirement A [Kang 2010]; HtrA [Kang 2010, Clausen 2011]; high temperature requirement A protease [Clausen 2011]

References:
[Kim 2002] Kim, D.Y.; Kim, K.K. Crystallization and preliminary X-ray studies of the protease domain of the heat-shock protein HtrA from Thermotoga maritima (2002), Acta Crystallogr. Sect. D, 58, 170-172.
[Diaz-Torres 2001] Diaz-Torres, M.L.; Russell, R.R. HtrA protease and processing of extracellular proteins of Streptococcus mutans (2001), FEMS Microbiol. Lett., 204, 23-28.
[Kim 2003] Kim, D.Y.; Kim, D.R.; Ha, S.C.; Lokanath, N.K.; Lee, C.J.; Hwang, H.Y.; Kim, K.K. Crystal structure of the protease domain of a heat-shock protein HtrA from Thermotoga maritima (2003), J. Biol. Chem., 278, 6543-6551.
[Clausen 2002] Clausen, T.; Southan, C.; Ehrmann, M. The HtrA family of proteases: implications for protein composition and cell fate (2002), Mol. Cell, 10, 443-455.
[Pallen 1997] Pallen, M.J.; Wren, B.W. The HtrA family of serine proteases (1997), Mol. Microbiol., 26, 209-221.
[Brøndsted 2005] Brøndsted, L.; Andersen, M.T.; Parker, M.; Jorgensen, K.; Ingmer, H. The HtrA protease of Campylobacter jejuni is required for heat and oxygen tolerance and for optimal interaction with human epithelial cells (2005), Appl. Environ. Microbiol., 71, 3205-3212.
[Lyon 2004] Lyon, W.R.; Caparon, M.G. Role for serine protease HtrA (DegP) of Streptococcus pyogenes in the biogenesis of virulence factors SpeB and the hemolysin streptolysin S (2004), Infect. Immun., 72, 1618-1625.
[Cole 2007] Cole, J.N.; Aquilina, J.A.; Hains, P.G.; Henningham, A.; Sriprakash, K.S.; Caparon, M.G.; Nizet, V.; Kotb, M.; Cordwell, S.J.; Djordjevic, S.P.; Walker, M.J. Role of group A Streptococcus HtrA in the maturation of SpeB protease (2007), Proteomics, 7, 4488-4498.
[Hou 2007] Hou, S.; Maccarana, M.; Min, T.H.; Strate, I.; Pera, E.M. The secreted serine protease HtrA1 stimulates long-range FGF signaling in the early Xenopus embryo (2007), Dev. Cell, 13, 226-241.
[Huston 2007] Huston, W.M.; Swedberg, J.E.; Harris, J.M.; Walsh, T.P.; Mathews, S.A.; Timms, P. The temperature activated HtrA protease from pathogen Chlamydia trachomatis acts as both a chaperone and protease at 37°C (2007), FEBS Lett., 581, 3382-3386.
[Mo 2006] Mo, E.; Peters, S.E.; Willers, C.; Maskell, D.J.; Charles, I.G. Single, double and triple mutants of Salmonella enterica serovar typhimurium degP (htrA), degQ (hhoA) and degS (hhoB) have diverse phenotypes on exposure to elevated temperature and their growth in vivo is attenuated to different extents (2006), Microb. Pathog., 41, 174-182.
[Oender 2008] Oender, O.; Turkarslan, S.; Sun, D.; Daldal, F. Overproduction or absence of the periplasmic protease DegP severely compromises bacterial growth in the absence of the dithiol:disulfide oxidoreductase DsbA (2008), Mol. Cell. Proteomics, 7, 875-890.
[Jiao 2010] Jiao, X.D.; Zhang, M.; Cheng, S.; Sun, L. Analysis of Edwardsiella tarda DegP, a serine protease and a protective immunogen (2010), Fish Shellfish Immunol., 28, 672-677.
[Kang 2010] Kang, K.H.; Lee, J.S.; Yoo, M.; Jin, I. The influence of HtrA expression on the growth of Streptococcus mutans during acid stress (2010), Mol. Cells, 29, 297-304.
[Baek 2011] Baek, K.T.; Vegge, C.S.; Skorko-Glonek, J.; Brondsted, L. Different contributions of HtrA protease and chaperone activities to Campylobacter jejuni stress tolerance and physiology (2011), Appl. Environ. Microbiol., 77, 57-66.
[Huesgen 2011] Huesgen, P.F.; Miranda, H.; Lam, X.; Perthold, M.; Schuhmann, H.; Adamska, I.; Funk, C. Recombinant Deg/HtrA proteases from Synechocystis sp. PCC 6803 differ in substrate specificity, biochemical characteristics and mechanism (2011), Biochem. J., 435, 733-742.
[Clausen 2011] Clausen, T.; Kaiser, M.; Huber, R.; Ehrmann, M. HTRA proteases: regulated proteolysis in protein quality control (2011), Nat. Rev. Mol. Cell Biol., 12, 152-162.
[Sun 2013] Sun, W.; Gao, F.; Fan, H.; Shan, X.; Sun, R.; Liu, L.; Gong, W. The structures of Arabidopsis Deg5 and Deg8 reveal new insights into HtrA proteases (2013), Acta Crystallogr. Sect. D, 69, 830-837.
[Sharma 2014] Sharma, S.; Jadli, M.; Singh, A.; Arora, K.; Malhotra, P. A secretory multifunctional serine protease, DegP of Plasmodium falciparum, plays an important role in thermo-oxidative stress, parasite growth and development (2014), FEBS J., 281, 1679-1699.
[Hoy 2012] Hoy, B.; Geppert, T.; Boehm, M.; Reisen, F.; Plattner, P.; Gadermaier, G.; Sewald, N.; Ferreira, F.; Briza, P.; Schneider, G.; Backert, S.; Wessler, S. Distinct roles of secreted HtrA proteases from gram-negative pathogens in cleaving the junctional protein and tumor suppressor E-cadherin (2012), J. Biol. Chem., 287, 10115-10120.
[Farhadian 2015] Farhadian, S.; Asoodeh, A.; Lagzian, M. Purification, biochemical characterization and structural modeling of a potential htrA-like serine protease from Bacillus subtilis DR8806 (2015), J. Mol. Catal. B, 115, 51-58.
[Patel 2014] Patel, P.; De Boer, L.; Timms, P.; Huston, W. Evidence of a conserved role for Chlamydia HtrA in the replication phase of the chlamydial developmental cycle (2014), Microbes Infect., 16, 690-694.